Fulvestrant (part 6 of 19)
Homo sapiens, Comparative Toxicogenomics Database, MeSH D000077267

- [bisphenol S co-treated with Fulvestrant] results in increased methylation of DPP6 gene (PMID 31601247)
- [bisphenol A co-treated with Fulvestrant] results in increased methylation of DPP9 gene (PMID 31601247)
- [bisphenol A co-treated with Fulvestrant] results in decreased methylation of DPPA2 gene (PMID 31601247)
- [bisphenol A co-treated with Fulvestrant] results in increased methylation of DPY19L1 gene (PMID 31601247)
- [bisphenol A co-treated with Fulvestrant] results in decreased methylation of DPY19L2 gene (PMID 31601247)
- [bisphenol A co-treated with Fulvestrant] results in decreased methylation of DPYD gene (PMID 31601247)
- [bisphenol S co-treated with Fulvestrant] results in decreased methylation of DPYSL2 gene (PMID 31601247)
- [bisphenol A co-treated with Fulvestrant] results in increased methylation of DPYSL4 gene (PMID 31601247)
- [bisphenol A co-treated with Fulvestrant] results in decreased methylation of DRAIC gene (PMID 31601247)
- [bisphenol A co-treated with Fulvestrant] results in decreased methylation of DRC1 gene (PMID 31601247)
- [bisphenol A co-treated with Fulvestrant] results in increased methylation of DRC3 gene (PMID 31601247)
- [bisphenol A co-treated with Fulvestrant] results in increased methylation of DRP2 gene (PMID 31601247)
- [bisphenol A co-treated with Fulvestrant] results in decreased methylation of DSCAML1 gene (PMID 31601247)
- [bisphenol A co-treated with Fulvestrant] results in increased methylation of DSCR4 gene (PMID 31601247)
- [bisphenol A co-treated with Fulvestrant] results in decreased methylation of DSEL-AS1 gene (PMID 31601247)
- [bisphenol A co-treated with Fulvestrant] results in decreased methylation of DST gene (PMID 31601247)
- [bisphenol A co-treated with Fulvestrant] results in increased methylation of DTD1 gene (PMID 31601247)
- [bisphenol A co-treated with Fulvestrant] results in increased methylation of DTNA gene (PMID 31601247)
- [bisphenol A co-treated with Fulvestrant] results in decreased methylation of DTNB gene (PMID 31601247)
- [bisphenol A co-treated with Fulvestrant] results in increased methylation of DTWD1 gene (PMID 31601247)
- [bisphenol A co-treated with Fulvestrant] results in increased methylation of DTX1 gene (PMID 31601247)
- [bisphenol A co-treated with Fulvestrant] results in increased methylation of DUS2 gene (PMID 31601247)
- [bisphenol F co-treated with Fulvestrant] results in decreased methylation of DUSP16 gene (PMID 31601247)
- [bisphenol F co-treated with Fulvestrant] results in decreased methylation of DUSP19 gene (PMID 31601247)
- [bisphenol A co-treated with Fulvestrant] results in decreased methylation of DUSP22 gene (PMID 31601247)
- [bisphenol A co-treated with Fulvestrant] results in decreased methylation of DUSP29 gene (PMID 31601247)
- [bisphenol A co-treated with Fulvestrant] results in increased methylation of DVL1 gene (PMID 31601247)
- [bisphenol A co-treated with Fulvestrant] results in increased methylation of DXO gene (PMID 31601247)
- [bisphenol F co-treated with Fulvestrant] results in decreased methylation of DYNAP gene (PMID 31601247)
- [bisphenol A co-treated with Fulvestrant] results in decreased methylation of DYNC1I1 gene (PMID 31601247)
- [bisphenol A co-treated with Fulvestrant] results in increased methylation of DYRK1A gene (PMID 31601247)
- [bisphenol A co-treated with Fulvestrant] results in increased methylation of DYRK3 gene (PMID 31601247)
- [bisphenol A co-treated with Fulvestrant] results in decreased methylation of DYSF gene (PMID 31601247)
- [bisphenol F co-treated with Fulvestrant] results in increased methylation of DZIP1 gene (PMID 31601247)
- [bisphenol A co-treated with Fulvestrant] results in increased methylation of EARS2 gene (PMID 31601247)
- Fulvestrant inhibits the reaction [Cadmium results in increased expression of EBAG9 mRNA] (PMID 31646340)
- Fulvestrant inhibits the reaction [Estradiol results in increased expression of EBAG9 mRNA] (PMID 31646340)
- [bisphenol A co-treated with Fulvestrant] affects the methylation of EBF1 gene (PMID 31601247)
- [bisphenol A co-treated with Fulvestrant] affects the methylation of EBF3 gene (PMID 31601247)
- [bisphenol A co-treated with Fulvestrant] results in increased methylation of ECD gene (PMID 31601247)
- [bisphenol A co-treated with Fulvestrant] results in increased methylation of ECE1 gene (PMID 31601247)
- [bisphenol S co-treated with Fulvestrant] results in increased methylation of ECE1 gene (PMID 31601247)
- [Fulvestrant co-treated with Tamoxifen co-treated with ZD4054] results in decreased expression of ECE1 mRNA (PMID 19943105)
- [bisphenol A co-treated with Fulvestrant] results in increased methylation of ECHDC1 gene (PMID 31601247)
- [bisphenol A co-treated with Fulvestrant] results in decreased methylation of ECHS1 gene (PMID 31601247)
- [bisphenol A co-treated with Fulvestrant] results in increased methylation of ECI2 gene (PMID 31601247)
- [bisphenol S co-treated with Fulvestrant] results in increased methylation of ECRG4 gene (PMID 31601247)
- [bisphenol S co-treated with Fulvestrant] results in increased methylation of EDA2R gene (PMID 31601247)
- [bisphenol A co-treated with Fulvestrant] results in decreased methylation of EDAR gene (PMID 31601247)
- [bisphenol A co-treated with Fulvestrant] results in increased methylation of EDEM2 gene (PMID 31601247)
- [bisphenol A co-treated with Fulvestrant] results in increased methylation of EDF1 gene (PMID 31601247)
- [Fulvestrant co-treated with Tamoxifen co-treated with ZD4054] results in decreased expression of EDN1 mRNA (PMID 19943105)
- [Fulvestrant co-treated with Tamoxifen co-treated with ZD4054] results in decreased expression of EDNRA mRNA (PMID 19943105)
- [bisphenol A co-treated with Fulvestrant] results in increased methylation of EDNRB gene (PMID 31601247)
- [bisphenol A co-treated with Fulvestrant] results in decreased methylation of EEF1A1 gene (PMID 31601247)
- [bisphenol A co-treated with Fulvestrant] results in decreased methylation of EEF2 gene (PMID 31601247)
- Fulvestrant inhibits the reaction [Estradiol results in increased expression of EEIG1 mRNA] (PMID 14605097)
- [bisphenol A co-treated with Fulvestrant] results in decreased methylation of EFCAB11 gene (PMID 31601247)
- [bisphenol A co-treated with Fulvestrant] affects the methylation of EFCAB5 gene (PMID 31601247)
- [bisphenol A co-treated with Fulvestrant] results in increased methylation of EFCC1 gene (PMID 31601247)
- [bisphenol A co-treated with Fulvestrant] results in decreased methylation of EFHB gene (PMID 31601247)
- [bisphenol A co-treated with Fulvestrant] affects the methylation of EFHC1 gene (PMID 31601247)
- [bisphenol F co-treated with Fulvestrant] results in decreased methylation of EFNA2 gene (PMID 31601247)
- arsenite inhibits the reaction [Fulvestrant results in increased expression of EFNA5 mRNA] (PMID 31646340)
- Cadmium inhibits the reaction [Fulvestrant results in increased expression of EFNA5 mRNA] (PMID 31646340)
- Fulvestrant inhibits the reaction [Estradiol results in decreased expression of EFNA5 mRNA] (PMID 31646340)
- [bisphenol A co-treated with Fulvestrant] results in decreased methylation of EFR3A gene (PMID 31601247)
- Fulvestrant inhibits the reaction [EGF protein results in increased expression of PLAUR protein] (PMID 19395996)
- Fulvestrant inhibits the reaction [EGF protein results in increased expression of TFF1 mRNA] (PMID 20206645)
- [bisphenol A co-treated with Fulvestrant] results in decreased methylation of EGFL6 gene (PMID 31601247)
- [bisphenol A co-treated with Fulvestrant] results in decreased methylation of EGFL7 gene (PMID 31601247)
- [bisphenol A co-treated with Fulvestrant] results in increased methylation of EGFR gene (PMID 31601247)
- [bisphenol S co-treated with Fulvestrant] results in decreased methylation of EGFR gene (PMID 31601247)
- Fulvestrant inhibits the reaction [bisphenol A promotes the reaction [EGFR protein binds to ESR2 protein]] (PMID 29383186)
- Fulvestrant inhibits the reaction [bisphenol A results in increased phosphorylation of EGFR protein] (PMID 29383186)
- Fulvestrant inhibits the reaction [butylbenzyl phthalate results in increased phosphorylation of EGFR protein] (PMID 22552774)
- Fulvestrant inhibits the reaction [Dibutyl Phthalate results in increased phosphorylation of EGFR protein] (PMID 22552774)
- Cadmium inhibits the reaction [Fulvestrant results in decreased expression of EGR3 mRNA] (PMID 31646340)
- Fulvestrant inhibits the reaction [arsenite results in increased expression of EGR3 mRNA] (PMID 31646340)
- Fulvestrant inhibits the reaction [Estradiol results in increased expression of EGR3 mRNA] (PMID 31646340)
- [bisphenol A co-treated with Fulvestrant] results in increased methylation of EHBP1 gene (PMID 31601247)
- [bisphenol F co-treated with Fulvestrant] results in increased methylation of EHBP1 gene (PMID 31601247)
- [bisphenol A co-treated with Fulvestrant] results in increased methylation of EHF gene (PMID 31601247)
- [bisphenol A co-treated with Fulvestrant] results in increased methylation of EIF3F gene (PMID 31601247)
- [bisphenol A co-treated with Fulvestrant] results in decreased methylation of EIF4E2 gene (PMID 31601247)
- [bisphenol S co-treated with Fulvestrant] results in decreased methylation of EIF4E2 gene (PMID 31601247)
- [bisphenol A co-treated with Fulvestrant] results in increased methylation of EIF4E3 gene (PMID 31601247)
- [bisphenol A co-treated with Fulvestrant] results in decreased methylation of EIF4G1 gene (PMID 31601247)
- [bisphenol S co-treated with Fulvestrant] results in decreased methylation of EIF4G1 gene (PMID 31601247)
- [bisphenol A co-treated with Fulvestrant] results in increased methylation of EIF4G3 gene (PMID 31601247)
- [bisphenol A co-treated with Fulvestrant] results in increased methylation of ELAVL2 gene (PMID 31601247)
- [bisphenol A co-treated with Fulvestrant] results in increased methylation of ELF2 gene (PMID 31601247)
- [bisphenol A co-treated with Fulvestrant] results in increased methylation of ELFN2 gene (PMID 31601247)
- [bisphenol A co-treated with Fulvestrant] results in decreased methylation of ELK4 gene (PMID 31601247)
- [bisphenol A co-treated with Fulvestrant] results in decreased methylation of ELL3 gene (PMID 31601247)
- [bisphenol A co-treated with Fulvestrant] affects the methylation of ELMO1 gene (PMID 31601247)
- [bisphenol F co-treated with Fulvestrant] results in decreased methylation of ELMO1 gene (PMID 31601247)
- [bisphenol A co-treated with Fulvestrant] results in increased methylation of ELMO2 gene (PMID 31601247)
- [bisphenol A co-treated with Fulvestrant] results in increased methylation of ELOVL2 gene (PMID 31601247)
- [bisphenol A co-treated with Fulvestrant] results in increased methylation of ELOVL5 gene (PMID 31601247)
- [bisphenol A co-treated with Fulvestrant] results in increased methylation of ELP6 gene (PMID 31601247)
- [bisphenol A co-treated with Fulvestrant] results in decreased methylation of EMBP1 gene (PMID 31601247)
- [bisphenol A co-treated with Fulvestrant] results in decreased methylation of EMCN gene (PMID 31601247)
- [bisphenol A co-treated with Fulvestrant] results in increased methylation of EME2 gene (PMID 31601247)
- [bisphenol A co-treated with Fulvestrant] affects the methylation of EML1 gene (PMID 31601247)
- [bisphenol A co-treated with Fulvestrant] results in increased methylation of EML5 gene (PMID 31601247)
- [bisphenol F co-treated with Fulvestrant] results in decreased methylation of EML6 gene (PMID 31601247)
- [bisphenol A co-treated with Fulvestrant] results in increased methylation of EMX2OS gene (PMID 31601247)
- [bisphenol A co-treated with Fulvestrant] results in increased methylation of ENAM gene (PMID 31601247)
- [bisphenol A co-treated with Fulvestrant] results in increased methylation of ENDOU gene (PMID 31601247)
- [bisphenol A co-treated with Fulvestrant] results in increased methylation of ENOX2 gene (PMID 31601247)
- [bisphenol S co-treated with Fulvestrant] results in decreased methylation of ENOX2 gene (PMID 31601247)
- [bisphenol A co-treated with Fulvestrant] results in increased methylation of ENPEP gene (PMID 31601247)
- [bisphenol A co-treated with Fulvestrant] results in decreased methylation of ENPP6 gene (PMID 31601247)
- [bisphenol F co-treated with Fulvestrant] affects the methylation of ENPP6 gene (PMID 31601247)
- [bisphenol A co-treated with Fulvestrant] results in decreased methylation of ENTPD1-AS1 gene (PMID 31601247)
- [bisphenol A co-treated with Fulvestrant] results in decreased methylation of EPAS1 gene (PMID 31601247)
- [bisphenol A co-treated with Fulvestrant] results in increased methylation of EPB41L4B gene (PMID 31601247)
- [bisphenol A co-treated with Fulvestrant] results in decreased methylation of EPG5 gene (PMID 31601247)
- [bisphenol A co-treated with Fulvestrant] results in increased methylation of EPHA4 gene (PMID 31601247)
- [bisphenol F co-treated with Fulvestrant] results in increased methylation of EPHA8 gene (PMID 31601247)
- [bisphenol A co-treated with Fulvestrant] results in decreased methylation of EPHB3 gene (PMID 31601247)
- [bisphenol A co-treated with Fulvestrant] results in increased methylation of EPHX1 gene (PMID 31601247)
- [bisphenol A co-treated with Fulvestrant] results in increased methylation of EPHX2 gene (PMID 31601247)
- [bisphenol A co-treated with Fulvestrant] results in increased methylation of EPN2 gene (PMID 31601247)
- [bisphenol S co-treated with Fulvestrant] results in decreased methylation of EPN2 gene (PMID 31601247)
- [bisphenol S co-treated with Fulvestrant] results in decreased methylation of EPS8 gene (PMID 31601247)
- [bisphenol F co-treated with Fulvestrant] results in decreased methylation of ERBB2 gene (PMID 31601247)
- ERBB2 affects the susceptibility to Fulvestrant (PMID 24169358)
- Fulvestrant inhibits the reaction [arsenite results in decreased expression of ERBB2 mRNA] (PMID 31646340)
- Fulvestrant inhibits the reaction [Cadmium results in decreased expression of ERBB2 mRNA] (PMID 31646340)
- Fulvestrant inhibits the reaction [Estradiol results in decreased expression of ERBB2 mRNA] (PMID 31646340)
- Fulvestrant inhibits the reaction [bisphenol AF results in increased expression of and results in increased phosphorylation of ERBB3 protein] (PMID 31059536)
- [bisphenol A co-treated with Fulvestrant] results in increased methylation of ERC1 gene (PMID 31601247)
- [bisphenol F co-treated with Fulvestrant] results in increased methylation of ERC1 gene (PMID 31601247)
- [bisphenol A co-treated with Fulvestrant] results in decreased methylation of ERCC4 gene (PMID 31601247)
- [bisphenol A co-treated with Fulvestrant] results in increased methylation of ERCC6L gene (PMID 31601247)
- [bisphenol A co-treated with Fulvestrant] results in decreased methylation of ERG gene (PMID 31601247)
- [bisphenol A co-treated with Fulvestrant] results in decreased methylation of ERGIC1 gene (PMID 31601247)
- [bisphenol F co-treated with Fulvestrant] results in decreased methylation of ERGIC2 gene (PMID 31601247)
- [bisphenol A co-treated with Fulvestrant] results in increased methylation of ERICH1 gene (PMID 31601247)
- [bisphenol A co-treated with Fulvestrant] results in increased methylation of ERICH3 gene (PMID 31601247)
- [bisphenol A co-treated with Fulvestrant] results in increased methylation of ERMAP gene (PMID 31601247)
- [bisphenol A co-treated with Fulvestrant] results in increased methylation of ERN1 gene (PMID 31601247)
- [bisphenol A co-treated with Fulvestrant] results in increased methylation of ERVK13-1 gene (PMID 31601247)
- [bisphenol S co-treated with Fulvestrant] results in increased methylation of ESM1 gene (PMID 31601247)
- [bisphenol A co-treated with Fulvestrant] results in increased methylation of ESPL1 gene (PMID 31601247)
- [Fulvestrant co-treated with Sirolimus] results in decreased expression of ESPL1 mRNA (PMID 19016759)
- 5-OH-BDE-47 promotes the reaction [Fulvestrant results in decreased expression of ESR1 protein] (PMID 26988655)
- 6-OH-BDE-47 promotes the reaction [Fulvestrant results in decreased expression of ESR1 protein] (PMID 26988655)
- AG 1879 inhibits the reaction [Fulvestrant promotes the reaction [ESR1 protein binds to IGF1R protein]] (PMID 19815064)
- benzyloxycarbonylleucyl-leucyl-leucine aldehyde inhibits the reaction [Fulvestrant results in decreased expression of ESR1 protein] (PMID 32986415)
- Cadmium inhibits the reaction [Fulvestrant results in increased expression of ESR1 mRNA] (PMID 31646340)
- Curcumin inhibits the reaction [Fulvestrant results in increased degradation of ESR1 protein] (PMID 15899841)
- [Dibutyl Phthalate co-treated with Fulvestrant] results in decreased expression of ESR1 mRNA (PMID 35028925)
- [Estradiol co-treated with Fulvestrant co-treated with ESR1 protein] results in increased expression of KCNH1 mRNA (PMID 19351862)
- Fulvestrant affects the folding of and affects the activity of ESR1 protein (PMID 17299137)
- Fulvestrant binds to and results in decreased activity of ESR1 protein (PMID 15537743, 18976723, 20211987)
- [Fulvestrant binds to and results in decreased activity of ESR1 protein] inhibits the reaction [Drugs, Chinese Herbal results in increased activity of ESR1 protein] (PMID 22613215)
- [Fulvestrant binds to and results in decreased activity of ESR1 protein] inhibits the reaction [Estradiol results in increased activity of ESR1 protein] (PMID 22613215)
- [Fulvestrant binds to and results in decreased activity of ESR1 protein] inhibits the reaction [icaritin results in increased activity of ESR1 protein] (PMID 22613215)
- [Fulvestrant binds to and results in decreased activity of ESR1 protein] inhibits the reaction [Quercetin results in increased activity of ESR1 protein] (PMID 22613215)
- [Fulvestrant binds to and results in decreased activity of ESR1 protein] which results in decreased susceptibility to Equol (PMID 19427779)
- [Fulvestrant binds to and results in decreased activity of ESR1 protein] which results in decreased susceptibility to Genistein (PMID 19427779)
- [Fulvestrant binds to and results in increased activity of ESR1 protein] which results in increased expression of HSPB1 mRNA (PMID 11174852)
- [Fulvestrant co-treated with ESR1 protein] results in increased expression of KCNH1 mRNA (PMID 19351862)
- Fulvestrant inhibits the reaction [16 alpha-iodoestradiol binds to ESR1 protein] (PMID 9048584)
- Fulvestrant inhibits the reaction [1,7-diphenyl-5-heptene-3-one results in increased activity of ESR1 protein] (PMID 19654927)
- Fulvestrant inhibits the reaction [2,2',4,4'-tetrabromodiphenyl ether results in decreased expression of ESR1 protein] (PMID 26988655)
- Fulvestrant inhibits the reaction [27-hydroxycholesterol results in increased activity of ESR1 protein] (PMID 17872378)
- Fulvestrant inhibits the reaction [2-amino-1-methyl-6-phenylimidazo(4,5-b)pyridine results in increased activity of ESR1 protein] (PMID 15319301)
- Fulvestrant inhibits the reaction [3,4,5,3',4'-pentachlorobiphenyl results in increased expression of ESR1 mRNA] (PMID 16489053)
- Fulvestrant inhibits the reaction [4,4'-bisphenol F results in increased activity of ESR1 protein] (PMID 31388671)
- Fulvestrant inhibits the reaction [4,4'-bisphenol F results in increased expression of ESR1 protein] (PMID 30195206)
- Fulvestrant inhibits the reaction [4,4'-dihydroxystilbene analog binds to and results in increased activity of ESR1 protein] (PMID 19496085)
- Fulvestrant inhibits the reaction [4-hydroxystilbene analog binds to and results in increased activity of ESR1 protein] (PMID 19496085)
- Fulvestrant inhibits the reaction [6-hydroxy-5-((p- sulfophenyl)azo)-2-naphthalenesulfonic acid disodium salt results in increased activity of ESR1 protein] (PMID 22562034)
- Fulvestrant inhibits the reaction [Androstane-3,17-diol analog binds to and results in increased activity of ESR1 protein] (PMID 17003281)
- Fulvestrant inhibits the reaction [Androstane-3,17-diol binds to and results in increased activity of ESR1 protein] (PMID 17003281)
- Fulvestrant inhibits the reaction [Androstenols results in increased activity of ESR1 protein] (PMID 19723634)
- Fulvestrant inhibits the reaction [[Arsenic Trioxide results in increased expression of ESR1 protein] which results in increased expression of GREB1 mRNA] (PMID 22558281)
- Fulvestrant inhibits the reaction [[Arsenic Trioxide results in increased expression of ESR1 protein] which results in increased expression of TFF1 mRNA] (PMID 22558281)
- Fulvestrant inhibits the reaction [benz(a)anthracene promotes the reaction [Estradiol results in increased activity of ESR1 protein]] (PMID 12441364)
- Fulvestrant inhibits the reaction [Benzo(a)pyrene promotes the reaction [Estradiol results in increased activity of ESR1 protein]] (PMID 12441364)
- Fulvestrant inhibits the reaction [beta-hexachlorocyclohexane results in decreased expression of ESR1 mRNA] (PMID 20206645)
- Fulvestrant inhibits the reaction [bis(4-oxyphenyl)sulfide results in increased expression of ESR1 protein] (PMID 27880919)
- Fulvestrant inhibits the reaction [bisphenol AF results in increased activity of ESR1 protein] (PMID 31388671)
- Fulvestrant inhibits the reaction [bisphenol AF results in increased expression of and results in increased phosphorylation of ESR1 protein] (PMID 31059536)
- Fulvestrant inhibits the reaction [bisphenol A results in decreased methylation of ESR1 gene] (PMID 34537452)
- Fulvestrant inhibits the reaction [bisphenol A results in increased activity of ESR1 protein] (PMID 22403704, 31388671)
- Fulvestrant inhibits the reaction [bisphenol A results in increased expression of ESR1 mRNA] (PMID 23810794, 28882636, 34537452)
- Fulvestrant inhibits the reaction [bisphenol A results in increased expression of ESR1 protein] (PMID 28882636, 34537452)
- Fulvestrant inhibits the reaction [bisphenol A results in increased phosphorylation of ESR1 protein] (PMID 25534675)
- Fulvestrant inhibits the reaction [bisphenol B results in increased activity of ESR1 protein] (PMID 31388671)
- Fulvestrant inhibits the reaction [bisphenol S results in increased activity of ESR1 protein] (PMID 31388671)
- Fulvestrant inhibits the reaction [bisphenol S results in increased expression of ESR1 protein] (PMID 36565802)
- Fulvestrant inhibits the reaction [bisphenol Z results in increased activity of ESR1 protein] (PMID 31388671)
- Fulvestrant inhibits the reaction [butylparaben results in increased activity of ESR1 protein] (PMID 22562034)
- Fulvestrant inhibits the reaction [Cadmium Chloride results in increased expression of ESR1 protein] (PMID 30682495)
- Fulvestrant inhibits the reaction [Coumestrol results in increased activity of ESR1 protein] (PMID 22562034)
- Fulvestrant inhibits the reaction [Diarylheptanoids results in increased activity of ESR1 protein] (PMID 19654927)
- Fulvestrant inhibits the reaction [Diarylheptanoids results in increased expression of ESR1 mRNA] (PMID 23552522)
- Fulvestrant inhibits the reaction [Dichlorodiphenyl Dichloroethylene results in decreased expression of ESR1 mRNA] (PMID 20206645)
- Fulvestrant inhibits the reaction [Diethylstilbestrol binds to and results in increased activity of ESR1 protein] (PMID 18028983)
- Fulvestrant inhibits the reaction [Dithiothreitol results in increased activity of ESR1 protein] (PMID 22403704)
- Fulvestrant inhibits the reaction [Equilin results in increased activity of ESR1 protein] (PMID 22562034)
- Fulvestrant inhibits the reaction [ESR1 protein binds to STUB1 protein] (PMID 16037132)
- Fulvestrant inhibits the reaction [ESR1 protein results in increased susceptibility to Resveratrol] (PMID 14750165)
- Fulvestrant inhibits the reaction [Estradiol affects the localization of ESR1 protein] (PMID 27260121)
- Fulvestrant inhibits the reaction [Estradiol binds to and results in increased activity of ESR1 protein] (PMID 19496085)
- Fulvestrant inhibits the reaction [[Estradiol co-treated with ESR1 protein] results in increased expression of NOS3 mRNA] (PMID 14742696)
- Fulvestrant inhibits the reaction [Estradiol results in decreased expression of ESR1 mRNA] (PMID 15130599, 19620290, 20206645)
- Fulvestrant inhibits the reaction [Estradiol results in increased activity of ESR1 protein] (PMID 12441364, 15319301, 17716812)
- Fulvestrant inhibits the reaction [Estradiol results in increased expression of ESR1 mRNA] (PMID 16076840, 18973785, 23810794)
- Fulvestrant inhibits the reaction [Estradiol results in increased expression of ESR1 protein] (PMID 27163517, 28882636)
- Fulvestrant inhibits the reaction [Estradiol results in increased phosphorylation of ESR1 protein] (PMID 31614463)
- Fulvestrant inhibits the reaction [Estriol results in increased activity of ESR1 protein] (PMID 22562034)
- Fulvestrant inhibits the reaction [Estrone results in increased activity of ESR1 protein] (PMID 22562034)
- Fulvestrant inhibits the reaction [exemestane binds to and results in increased activity of ESR1 protein] (PMID 18677558)
- Fulvestrant inhibits the reaction [[fenarimol co-treated with Estradiol] results in increased activity of ESR1 protein] (PMID 26812056)
- Fulvestrant inhibits the reaction [fenarimol results in increased activity of ESR1 protein] (PMID 26812056)
- Fulvestrant inhibits the reaction [fluoranthene promotes the reaction [Estradiol results in increased activity of ESR1 protein]] (PMID 12441364)
- Fulvestrant inhibits the reaction [Genistein results in increased activity of ESR1 protein] (PMID 20599613, 22562034)
- Fulvestrant inhibits the reaction [Glyphosate results in increased activity of ESR1 protein] (PMID 28711546)
- Fulvestrant inhibits the reaction [luteolin-7-glucoside inhibits the reaction [1-Methyl-4-phenylpyridinium results in decreased phosphorylation of ESR1 protein]] (PMID 31381935)
- Fulvestrant inhibits the reaction [Methylcholanthrene results in increased expression of ESR1 mRNA] (PMID 16489053)
- Fulvestrant inhibits the reaction [o,p'-DDT results in decreased expression of ESR1 mRNA] (PMID 20206645)
- Fulvestrant inhibits the reaction [prochloraz results in decreased expression of ESR1 mRNA] (PMID 15130599)
- Fulvestrant inhibits the reaction [Progesterone results in increased activity of ESR1 protein] (PMID 22562034)
- Fulvestrant inhibits the reaction [propylparaben results in increased activity of ESR1 protein] (PMID 22562034)
- Fulvestrant inhibits the reaction [Resveratrol analog binds to and results in increased activity of ESR1 protein] (PMID 19496085)
- Fulvestrant inhibits the reaction [Resveratrol binds to and results in increased activity of ESR1 protein] (PMID 19496085)
- Fulvestrant inhibits the reaction [Tartrazine results in increased activity of ESR1 protein] (PMID 22562034)
- Fulvestrant inhibits the reaction [Testosterone results in increased activity of ESR1 protein] (PMID 22562034)
- Fulvestrant inhibits the reaction [TGFB1 protein promotes the reaction [FSHB protein promotes the reaction [ESR1 protein binds to HSD3B gene]]] (PMID 18511507)
- Fulvestrant inhibits the reaction [TGFB1 protein promotes the reaction [FSHB protein promotes the reaction [ESR1 protein binds to NCOA1 protein]]] (PMID 18511507)
- Fulvestrant inhibits the reaction [TGFB1 protein promotes the reaction [FSHB protein promotes the reaction [ESR1 protein binds to PPARGC1A protein]]] (PMID 18511507)
- Fulvestrant inhibits the reaction [tri-(2-ethylhexyl)trimellitate metabolite results in increased activity of ESR1 protein] (PMID 35089383)
- Fulvestrant promotes the reaction [5-OH-BDE-47 affects the expression of ESR1 protein] (PMID 26988655)
- Fulvestrant promotes the reaction [6-OH-BDE-47 affects the expression of ESR1 protein] (PMID 26988655)
- Fulvestrant promotes the reaction [ESR1 protein binds to ESR1 protein] (PMID 20061804, 36513145)
- Fulvestrant promotes the reaction [ESR1 protein binds to ESR2 protein] (PMID 20061804)
- Fulvestrant promotes the reaction [ESR1 protein binds to IGF1R protein] (PMID 19815064)
- Fulvestrant promotes the reaction [Estradiol results in decreased expression of ESR1 protein] (PMID 19879930)
- Fulvestrant promotes the reaction [Hexachlorobenzene results in decreased expression of ESR1 protein] (PMID 19879930)
- Fulvestrant results in decreased activity of and results in decreased expression of ESR1 protein (PMID 20208560)
- [Fulvestrant results in decreased expression of ESR1 protein] which results in decreased susceptibility to 2-amino-1-methyl-6-phenylimidazo(4,5-b)pyridine (PMID 23208499)
- Fulvestrant results in increased degradation of and results in decreased expression of and results in decreased activity of ESR1 protein (PMID 15475434)
- KRT18 protein promotes the reaction [Fulvestrant inhibits the reaction [Estradiol results in increased activity of ESR1 protein]] (PMID 20061804)
- KRT18 protein promotes the reaction [Fulvestrant results in increased degradation of ESR1 protein] (PMID 20061804)
- KRT8 protein promotes the reaction [Fulvestrant inhibits the reaction [Estradiol results in increased activity of ESR1 protein]] (PMID 20061804)
- KRT8 protein promotes the reaction [Fulvestrant results in increased degradation of ESR1 protein] (PMID 20061804)
- RU 58668 promotes the reaction [Fulvestrant inhibits the reaction [Genistein results in increased activity of ESR1 protein]] (PMID 20599613)
- tyrphostin AG 1024 inhibits the reaction [Fulvestrant promotes the reaction [ESR1 protein binds to IGF1R protein]] (PMID 19815064)
